TLR1 (toll-like receptor 1)
Signalling relations curated in SPIKE. Organism: Homo sapiens.

- Member of: TLR1:TLR2 (complex)